Relations of Homo sapiens UPP1 in Comparative Toxicogenomics Database, through Pathway Commons
Pathway Commons computed the links between genes from records about chemicals. Many just mean that two genes share a chemical or a treatment in the cited papers.

UPP1 has its expression controlled by INS [PMID 28628672]; NOG [PMID 27188386].
UPP1 is affected by 17beta-estradiol [PMID 20106945, 20660070, 31614463]; 2,2',4,4'-Tetrabromodiphenyl ether [PMID 25614096, 31173147]; 2,3,7,8-tetrachlorodibenzodioxine [PMID 16704738, 20106945, 21632981, 26290441, 33387578]; 3-isobutyl-1-methyl-7H-xanthine [PMID 28628672]; 5-fluorouracil [PMID 15109396, 15331170, 24737281]; Arsenic [PMID 25304211]; Arsenic Trioxide [PMID 27829220]; CH-223191 [PMID 29704546]; Copper [PMID 20971185]; Lactic Acid [PMID 30851411]; Licochalcone B [PMID 33647349]; N(alpha)-methyl-L-tryptophan [PMID 31054353]; Nicotine [PMID 23825647]; Resveratrol [PMID 23557933]; aflatoxin B1 [PMID 20106945, 27153756]; all-trans-retinoic acid [PMID 23724009, 23830798, 33167477]; aristolochic acid A [PMID 33212167]; azathioprine [PMID 22623647]; benzo[a]pyrene [PMID 21632981, 22228805, 23735875, 26238291, 27901495, 32417428]; bicalutamide [PMID 15638997]; bis(2-ethylhexyl) phthalate [PMID 31163220]; bisphenol A [PMID 20170705, 20678512, 28628672, 30816183, 30903817, 32528016 and 1 more]; bleomycin A5 [PMID 21040473]; butanal [PMID 26079696]; cadmium atom [PMID 21172416].
UPP1 is affected by cannabidiol [PMID 33244087]; carbamazepine [PMID 25979313]; chloropicrin [PMID 26352163]; cisplatin [PMID 27392435]; cobalt dichloride [PMID 19320972, 19376846, 22941251]; copper(II) sulfate [PMID 19549813]; crocidolite asbestos [PMID 25757056]; crotonaldehyde [PMID 20471460]; cyclosporin A [PMID 20106945, 21632981, 25562108, 27989131]; cylindrospermopsin [PMID 24921660]; dexamethasone [PMID 28628672]; diallyl disulfide [PMID 36758788]; dioxygen [PMID 22535156]; diquat [PMID 21172416]; disodium selenite [PMID 24383545]; diuron [PMID 35967413]; dorsomorphin [PMID 27188386]; doxorubicin [PMID 18510171, 29803840]; endosulfan [PMID 26615145]; ethanol [PMID 28986285]; formaldehyde [PMID 27664576]; hydrogen peroxide [PMID 20044591]; hydroquinone [PMID 31256213]; indometacin [PMID 16984733, 28628672, 36868495]; ivermectin [PMID 32959892].
UPP1 is affected by menadione [PMID 20044591]; methotrexate [PMID 17379860]; methylmercury chloride [PMID 28001369, 31378766]; methylparaben [PMID 31745603]; nickel atom [PMID 24768652, 25583101]; nickel sulfate [PMID 18651567]; obeticholic acid [PMID 27939613]; paracetamol [PMID 29067470, 33387578]; perfluorononanoic acid [PMID 32588087]; phenobarbital [PMID 19084549, 19159669]; progesterone [PMID 20660070]; silicon dioxide [PMID 25895662]; sodium arsenate [PMID 12727804]; sulforaphane [PMID 31838189]; sulindac sulfide [PMID 16184548]; tert-butyl hydroperoxide [PMID 15336504]; thimerosal [PMID 16870260]; trichostatin A [PMID 26272509, 27188386]; tris(2-butoxyethyl) phosphate [PMID 29024780]; tunicamycin [PMID 29453283]; urethane [PMID 28818685]; valproic acid [PMID 19101580, 23179753, 27188386, 28001369, 29154799]; zoledronic acid [PMID 24714768].